Reaction catalysed:
- theobromine + NADH + O2 + H(+) = 7-methylxanthine + formaldehyde + NAD(+) + H2O
- theobromine + NADPH + O2 + H(+) = 7-methylxanthine + formaldehyde + NADP(+) + H2O
- 3-methylxanthine + NADH + O2 + H(+) = xanthine + formaldehyde + NAD(+) + H2O
- 3-methylxanthine + NADPH + O2 + H(+) = xanthine + formaldehyde + NADP(+) + H2O
Rhea reactions: theobromine + NADH + O2 + H(+) = 7-methylxanthine + formaldehyde + NAD(+) + H2O (RHEA:30319); 3-methylxanthine + NADH + O2 + H(+) = xanthine + formaldehyde + NAD(+) + H2O (RHEA:30447); theobromine + NADPH + O2 + H(+) = 7-methylxanthine + formaldehyde + NADP(+) + H2O (RHEA:36287); 3-methylxanthine + NADPH + O2 + H(+) = xanthine + formaldehyde + NADP(+) + H2O (RHEA:36291)
Cofactors recorded on its proteins: [2Fe-2S] cluster (1)

Swiss-Prot proteins (1 in 1 organisms):
- Pseudomonas putida (Arthrobacter siderocapsulatus): ndmB (H9N290)

This is EC 1.14.13.179, methylxanthine N(3)-demethylase.
Class: Oxidoreductases (EC 1.-.-.-) > Acting on paired donors, with incorporation or reduction of molecular oxygen. The oxygen incorporated need not be derived from O2 (EC 1.14.-.-) > With NADH or NADPH as one donor, and incorporation of one atom of oxygen (EC 1.14.13.-)
Comments:
- The enzyme from the bacterium Pseudomonas putida shares an NAD(P)H-FMN reductase subunit with EC 1.14.13.178, and has higher activity with NADH than with NADPH.
- Also demethylates caffeine and theophylline with lower efficiency.
- Forms part of the degradation pathway of methylxanthines.
